Organism: Homo sapiens
Source: HGNC, mainclass

Members (19):
1. AARS1, AARS2, DARS1, DARS2, EPRS1, FARS2, FARSA, FARSB, GARS1, HARS1, HARS2, KARS1, NARS1, NARS2, PARS2, SARS1, SARS2, TARS1, TARS2

Category: Aminoacyl tRNA synthetases, Class II